Curated chemical-gene interactions, Comparative Toxicogenomics Database
Organism: Caenorhabditis elegans

Interactions in context:
- GSR-1 protein affects the susceptibility to the compound (PMID 23593298)
- GSTO-1 protein results in decreased susceptibility to the compound (PMID 17901115)

Compound: cumene hydroperoxide (MeSH C007164)
